# Tropinone
KEGG compound C00783
Also called: 3-Tropanone

Properties:
- Formula: C8H13NO
- Exact mass: 139.0997
- Mol weight: 139.19

Reactions:
- Tropine + NADP+ <=> Tropinone + NADPH + H+ (R02832, EC 1.1.1.206)
- Tropinone + NADPH + H+ <=> Pseudotropine + NADP+ (R06734, EC 1.1.1.236)
- 1-Methylpyrrolinium <=> Tropinone (R08431)
- Ecgonone <=> Tropinone + CO2 (R13543)

Pathways:
- Tropane, piperidine and pyridine alkaloid biosynthesis (map00960)
- Biosynthesis of alkaloids derived from ornithine, lysine and nicotinic acid (map01064)
- Metabolic pathways (map01100)
- Biosynthesis of secondary metabolites (map01110)

Classification:
- Phytochemical compounds > Alkaloids > Alkaloids derived from ornithine > Tropane alkaloids

Cross-references:
- CAS: 532-24-1
- PubChem: 4042
- ChEBI: 16656
- KNApSAcK: C00037960
- PDB-CCD: TNE[PDBj]
- NIKKAJI: J11.723D
